Organism: Homo sapiens

Complexes listed under this subunit:
[this subunit] x2 [PDB; PDB:7seg, PDB:5mn2]

Subunit: FCGR3A